Class: enzyme

Members:
- phosphatidylinositol-4-phosphate 5-kinase type 1 alpha: PIP5K1A (phosphatidylinositol-4-phosphate 5-kinase type 1 alpha)
- phosphatidylinositol-4-phosphate 5-kinase type 1 beta: PIP5K1B (phosphatidylinositol-4-phosphate 5-kinase type 1 beta)
- phosphatidylinositol-4-phosphate 5-kinase type 1 gamma: PIP5K1C (phosphatidylinositol-4-phosphate 5-kinase type 1 gamma)
- phosphatidylinositol-5-phosphate 4-kinase type 2 alpha: PIP4K2A (phosphatidylinositol-5-phosphate 4-kinase type 2 alpha)
- phosphatidylinositol-5-phosphate 4-kinase type 2 beta: PIP4K2B (phosphatidylinositol-5-phosphate 4-kinase type 2 beta)
- phosphatidylinositol-5-phosphate 4-kinase type 2 gamma: PIP4K2C (phosphatidylinositol-5-phosphate 4-kinase type 2 gamma)

Target family: Phosphatidylinositol phosphate kinases